MNXR180856: triacylglycerol acylhydrolase (18:1(9Z)/18:1(11Z)/18:1(11Z))

Reaction: 1,2-Diacyl-sn-glycerol (1-(9Z)-octadecenoyl,2-(11Z)-octadecenoyl, 18:1(9Z)/18:1(11Z)) (MNXM145573) + octadecenoate (MNXM65309) = Triacylglycerol (18:1(9Z)/18:1(11Z)/18:1(11Z)) (MNXM728166) + H2O (WATER)
Not balanced or not checked.
Compounds:
- 1,2-Diacyl-sn-glycerol (1-(9Z)-octadecenoyl,2-(11Z)-octadecenoyl, 18:1(9Z)/18:1(11Z)) (MNXM145573; biggM:12dgr1819Z18111Z)
- octadecenoate (MNXM65309; chebi:78049), CO2*, charge -1, SMILES [*]C(=O)[O-]
- Triacylglycerol (18:1(9Z)/18:1(11Z)/18:1(11Z)) (MNXM728166; seedM:cpd30595)
- H2O (WATER; mnx:WATER), H2O, charge 0, SMILES [H]O[H]

The same reaction in each source database:
- ModelSEED rxn35125 (triacylglycerol acylhydrolase (18:1(9Z)/18:1(11Z)/18:1(11Z)); R_TAGAH1819Z18111Z18111Z): H2O + Triacylglycerol (18:1(9Z)/18:1(11Z)/18:1(11Z)) = H+ + octadecenoate + 1,2-Diacyl-sn-glycerol (1-(9Z)-octadecenoyl,2-(11Z)-octadecenoyl, 18:1(9Z)/18:1(11Z))
